Relations of Homo sapiens SLC9A1 in HumanCyc, through Pathway Commons
Pathway Commons derived these pairs by rule from the database's reactions. Any PMIDs belong to those reactions, and may not test the pair.

SLC9A1 catalyses a step that follows the step catalysed by ATP1A1 [PMID 2430951, 2477373, 2536298, 2559024, 2581505, 2838329 and 20 more]; ATP1A2 [PMID 2430951, 2477373, 2536298, 2559024, 2581505, 2838329 and 20 more]; ATP1A3 [PMID 2430951, 2477373, 2536298, 2559024, 2581505, 2838329 and 20 more]; ATP1A4 [PMID 2430951, 2477373, 2536298, 2559024, 2581505, 2838329 and 20 more]; ATP1B1 [PMID 2430951, 2477373, 2536298, 2559024, 2581505, 2838329 and 20 more]; ATP1B2 [PMID 2430951, 2477373, 2536298, 2559024, 2581505, 2838329 and 20 more]; ATP1B3 [PMID 2430951, 2477373, 2536298, 2559024, 2581505, 2838329 and 20 more]; FXYD2 [PMID 2430951, 2477373, 2536298, 2559024, 2838329, 7631746 and 12 more]; NKAIN1; NKAIN2; NKAIN3; NKAIN4; SLC24A2 [PMID 2536298, 2581505, 7631746, 7759094, 8199403, 8595899 and 9 more]; SLC24A3 [PMID 2536298, 2581505, 7631746, 7759094, 8199403, 8595899 and 9 more]; SLC24A4; SLC24A5; SLC8A1; SLC8A2 [PMID 2484986, 2536298, 2581505, 7631746, 7759094, 8199403 and 5 more].
SLC9A1 catalyses a step that precedes the step catalysed by ATP1A1 [PMID 2430951, 2477373, 2536298, 2559024, 2581505, 2838329 and 20 more]; ATP1A2 [PMID 2430951, 2477373, 2536298, 2559024, 2581505, 2838329 and 20 more]; ATP1A3 [PMID 2430951, 2477373, 2536298, 2559024, 2581505, 2838329 and 20 more]; ATP1A4 [PMID 2430951, 2477373, 2536298, 2559024, 2581505, 2838329 and 20 more]; ATP1B1 [PMID 2430951, 2477373, 2536298, 2559024, 2581505, 2838329 and 20 more]; ATP1B2 [PMID 2430951, 2477373, 2536298, 2559024, 2581505, 2838329 and 20 more]; ATP1B3 [PMID 2430951, 2477373, 2536298, 2559024, 2581505, 2838329 and 20 more]; FXYD2 [PMID 2430951, 2477373, 2536298, 2559024, 2838329, 7631746 and 12 more]; NKAIN1; NKAIN2; NKAIN3; NKAIN4; SLC24A2 [PMID 2536298, 2581505, 7631746, 7759094, 8199403, 8595899 and 9 more]; SLC24A3 [PMID 2536298, 2581505, 7631746, 7759094, 8199403, 8595899 and 9 more]; SLC24A4; SLC24A5 [PMID 2536298, 7631746, 9933641, 10444453, 16850186, 18166528 and 2 more]; SLC8A1; SLC8A2 [PMID 2484986, 2536298, 2581505, 7631746, 7759094, 8199403 and 5 more].
SLC9A1 controls transport of the chemical sodium(1+) [PMID 2536298, 7631746, 9933641, 10444453, 16850186].